Caption: Molecular mechanism of the protective effect of YTC. YTC possesses protective potentials on H2O2-stimulated H9c2 cells through suppression of oxidative stress-induced apoptosis via regulation of the PI3K/Akt/Nrf2 signal pathway.
Paper: An Integrated Approach Based on Network Analysis Combined With Experimental Verification Reveals PI3K/Akt/Nrf2 Signaling Is an Important Way for the Anti-Myocardial Ischemia Activity of Yi-Qi-Tong-Luo Capsule. Huxinyue Duan, et al. Front Pharmacol. 2022;13:794528. PMC8889021, F12
Pathway figure: An Integrated Approach Based on Network Analysis Combined With Experimental Verification Reveals PI3K/Akt/Nrf2 Signaling Is an Important Way for the Anti-Myocardial Ischemia Activity of Yi-Qi-Tong-Luo Capsule
